Organism: Mus musculus (Mouse)

Member: Peroxisomal N(1)-acetyl-spermine/spermidine oxidase, gene Paox, UniProt Q8C0L6, EC 1.5.3.13
  N(1)-acetylspermine + O2 + H2O = 3-acetamidopropanal + spermidine + H2O2 [RHEA:25800] PMID:12660232, PMID:28029774
  N(1)-acetylspermidine + O2 + H2O = 3-acetamidopropanal + putrescine + H2O2 [RHEA:25812] PMID:12660232
  N(1),N(12)-diacetylspermine + O2 + H2O = 3-acetamidopropanal + N(1)-acetylspermidine + H2O2 [RHEA:25868] PMID:12660232
  Cofactors: FAD
  Location: Peroxisome. Cytoplasm
  Function: Flavoenzyme which catalyzes the oxidation of N(1)-acetylspermine to spermidine and is thus involved in the polyamine back-conversion (PubMed:12660232, PubMed:28029774). Can also oxidize N(1)-acetylspermidine to putrescine. Substrate specificity: N(1)-acetylspermine = N(1)-acetylspermidine > N(1),N(12)-diacylspermine >> spermine. Does not oxidize spermidine. Plays an important role in the regulation of polyamine intracellular concentration and has the potential to act as a determinant of cellular sensitivity to the antitumor polyamine analogs (PubMed:12660232).
  Evidence for the pathway: experimental (PMID:12660232, PMID:28029774)

Pathway: spermine metabolism (amine and polyamine metabolism) in Mus musculus (Mouse).
